MNXR201151: reaction in the MetaNetX namespace

Reaction: 4 S-adenosyl-L-homocysteine + 8 diphosphate + PF1022F + 8 H(+) + 8 AMP = 4 L-leucine + 4 S-adenosyl-L-methionine + 4 (R)-lactate + 8 ATP
Mass and charge balanced.
Compounds:
- S-adenosyl-L-homocysteine (MNXM1102167; chebi:57856), C14H20N6O5S, charge 0, SMILES NC1=NC=NC2=C1N=CN2[C@@H]1O[C@H](CSCC[C@H]([NH3+])C(=O)[O-])[C@@H](O)[C@H]1O
- diphosphate (MNXM11; chebi:33019), HO7P2, charge -3, SMILES [H]OP(=O)([O-])OP(=O)([O-])[O-]
- PF1022F (MNXM1372912; chebi:180465), C40H68N4O12, charge 0, SMILES CC(C)C[C@H]1C(=O)O[C@H](C)C(=O)N(C)[C@@H](CC(C)C)C(=O)O[C@H](C)C(=O)N(C)[C@@H](CC(C)C)C(=O)O[C@H](C)C(=O)N(C)[C@@H](CC(C)C)C(=O)O[C@H](C)C(=O)N1C
- H(+) (MNXM1; mnx:PROTON), H, charge 1, SMILES [H+]
- AMP (MNXM728294; chebi:456215), C10H12N5O7P, charge -2, SMILES NC1=NC=NC2=C1N=CN2[C@@H]1O[C@H](COP(=O)([O-])[O-])[C@@H](O)[C@H]1O
- L-leucine (MNXM1106761; chebi:57427), C6H13NO2, charge 0, SMILES CC(C)C[C@H]([NH3+])C(=O)[O-]
- S-adenosyl-L-methionine (MNXM1363767; chebi:59789), C15H23N6O5S, charge 1, SMILES C[S+](CC[C@H]([NH3+])C(=O)[O-])C[C@H]1O[C@@H](N2C=NC3=C2N=CN=C3N)[C@H](O)[C@@H]1O
- (R)-lactate (MNXM1371362; chebi:16004), C3H5O3, charge -1, SMILES C[C@@H](O)C(=O)[O-]
- ATP (MNXM3; chebi:30616), C10H12N5O13P3, charge -4, SMILES NC1=NC=NC2=C1N=CN2[C@@H]1O[C@H](COP(=O)([O-])OP(=O)([O-])OP(=O)([O-])[O-])[C@@H](O)[C@H]1O

The same reaction in each source database:
- Rhea 68768: 4 (R)-lactate + 4 L-leucine + 4 S-adenosyl-L-methionine + 8 ATP = PF1022F + 8 AMP + 4 S-adenosyl-L-homocysteine + 8 diphosphate + 8 H(+)
